Curated chemical-gene interactions, Comparative Toxicogenomics Database
Organism: Homo sapiens

The compound results in decreased activity of protein:
- NPY2R (PMID 32956829)

Effects on cell and tissue processes:
- the compound inhibits the reaction [neuropeptide Y (13-36) inhibits the reaction [Methamphetamine results in increased positive regulation of apoptotic DNA fragmentation]], in Cerebrum, Microvessels, Endothelial Cells, Cell Line (PMID 32956829)

Compound: BIIE 0246 (MeSH C403256)
